Relations of Homo sapiens LINC02119 in Comparative Toxicogenomics Database, through Pathway Commons

LINC02119 is affected by birabresib [PMID 35486664]; leflunomide [PMID 28988120].